RBSN (zinc finger, FYVE domain containing 20)
Signalling relations curated in SPIKE. Organism: Homo sapiens.

- Interacts with: DTNBP1 (Y2H) [PMID 17145710]